Type III interferon signaling
Homo sapiens pathway, WikiPathways WP2113
Classified as: interleukin-29 signaling pathway; interleukin-28B signaling pathway; interleukin-28A signaling pathway; Jak-Stat signaling pathway

The type III interferon group consists of three IFN-λ (lambda) genes encoding molecules called IFN-λ1, IFN-λ2 and IFN-λ3 (also called IL29, IL28A and IL28B respectively). These IFNs signal through a receptor complex consisting of IL10R2 (also called CRF2-4) and IFNLR1 (also called CRF2-12).

Proteins on this pathway have targeted assays available via the CPTAC Assay Portal.

How the pathway is wired (the order is not curated; it follows the arrows of the diagram):
1. IL28A (IFNL2) binds IL10RB:TYK2:JAK1:IL28RA (IFNLR1) complex
2. IL10RB:TYK2:JAK1:IL28RA (IFNLR1) complex is converted to 2xSTAT1 complex
3. IL10RB:TYK2:JAK1:IL28RA (IFNLR1) complex leads to STAT2:IRF9:STAT1 complex
4. STAT2:IRF9:STAT1 complex leads to GAS
5. STAT2:IRF9:STAT1 complex leads to ISRE
6. IL28B (IFNL3) binds IL10RB:TYK2:JAK1:IL28RA (IFNLR1) complex
7. IL29 (IFNL1) binds IL10RB:TYK2:JAK1:IL28RA (IFNLR1) complex

Members (10): IL10RB, STAT2, TYK2, IFNL3, IFNL1, JAK1, STAT1, IFNL2, IFNLR1, IRF9

Diagram labels: ISGF3 complex